Retinoblastoma-associated protein (RB1, UniProt P06400)

Organism: Homo sapiens

Function
Key regulator of entry into cell division that acts as a tumor suppressor. Promotes G0-G1 transition when phosphorylated by CDK3/cyclin-C. Acts as a transcription repressor of E2F1 target genes. The underphosphorylated, active form of RB1 interacts with E2F1 and represses its transcription activity, leading to cell cycle arrest. Directly involved in heterochromatin formation by maintaining overall chromatin structure and, in particular, that of constitutive heterochromatin by stabilizing histone methylation. Recruits and targets histone methyltransferases SUV39H1, KMT5B and KMT5C, leading to epigenetic transcriptional repression. Controls histone H4 'Lys-20' trimethylation. Inhibits the intrinsic kinase activity of TAF1. Mediates transcriptional repression by SMARCA4/BRG1 by recruiting a histone deacetylase (HDAC) complex to the c-FOS promoter. In resting neurons, transcription of the c-FOS promoter is inhibited by BRG1-dependent recruitment of a phospho-RB1-HDAC1 repressor complex. Upon calcium influx, RB1 is dephosphorylated by calcineurin, which leads to release of the repressor complex (By similarity). In case of viral infections, interactions with SV40 large T antigen, HPV E7 protein or adenovirus E1A protein induce the disassembly of RB1-E2F1 complex thereby disrupting RB1's activity.

Regulation
Retinoblastoma-associated protein activates (+) RB1 - Phosphate
[G1/S-specific cyclin-D1:Cyclin-dependent kinase 4:Proliferating cell nuclear antigen] activates (+) [Retinoblastoma-associated protein:Transcription factor E2F1]
[Retinoblastoma-associated protein:Transcription factor E2F1] activates (+) [Phosphate:Retinoblastoma-associated protein]
[Cyclin-dependent kinase 2:Proliferating cell nuclear antigen:G1/S-specific cyclin-E1] activates (+) [Retinoblastoma-associated protein:Transcription factor E2F1]
Caspase-3 activates (+) Retinoblastoma-associated protein